MNXR175789: RXN-10652.c

Reaction: chi,chi-caroten-18-oate (MNXM13311) + H2O (WATER) = 18'-hydroxy-chi,chi-caroten-18-oic acid (MNXM9722)
Not balanced or not checked.

The same reaction in each source database:
- ModelSEED rxn21006 (RXN-10652.c): H2O + chi,chi-caroten-18-oate = 2 H+ + 18'-hydroxy-chi,chi-caroten-18-oate
